4-methyl-3-nitrocatechol (cpd34087) in ModelSEED biochemistry

formula C7H7NO4, charge 0, mass 169.137; SMILES Cc1ccc(O)c(O)c1[N+](=O)[O-]; InChIKey JNHOFPQUTOBFOM-UHFFFAOYSA-N

Synonyms: 6-hydroxy-3-methyl-2-nitrophenolate

MetaCyc CPD-18109; ChEBI 142288

Formed in:
- NADH + O2 + H+ + 2,4-DNT => NAD + Nitrite + 4-methyl-3-nitrocatechol (rxn46246)
- NADH + O2 + H+ + 2,3-dinitrotoluene => NAD + Nitrite + 4-methyl-3-nitrocatechol (rxn46945)